Organism: Mycolicibacterium smegmatis (strain ATCC 700084 / mc(2)155) (Mycobacterium smegmatis)

Sub-pathway: (S)-tetrahydrodipicolinate from L-aspartate
Step 4 of 4: 4-hydroxy-tetrahydrodipicolinate reductase, gene dapB (MSMEG_2664), UniProt A0QVR3, EC 1.17.1.8
  (S)-2,3,4,5-tetrahydrodipicolinate + NAD(+) + H2O = (2S,4S)-4-hydroxy-2,3,4,5-tetrahydrodipicolinate + NADH + H(+) [RHEA:35323]
  (S)-2,3,4,5-tetrahydrodipicolinate + NADP(+) + H2O = (2S,4S)-4-hydroxy-2,3,4,5-tetrahydrodipicolinate + NADPH + H(+) [RHEA:35331]
  Location: Cytoplasm
  Function: Catalyzes the conversion of 4-hydroxy-tetrahydrodipicolinate (HTPA) to tetrahydrodipicolinate.
  Evidence for the pathway: by sequence model

Sub-pathway: LL-2,6-diaminopimelate from (S)-tetrahydrodipicolinate (succinylase route)
Step 1 of 3: 2,3,4,5-tetrahydropyridine-2,6-dicarboxylate N-succinyltransferase, gene dapD (MSMEG_5104), UniProt A0R2G5, EC 2.3.1.117
  (S)-2,3,4,5-tetrahydrodipicolinate + succinyl-CoA + H2O = (S)-2-succinylamino-6-oxoheptanedioate + CoA [RHEA:17325]
  Location: Cytoplasm
  Evidence for the pathway: by sequence model
Step 3 of 3: Succinyl-diaminopimelate desuccinylase, gene dapE (MSMEG_5103), UniProt A0R2G4, EC 3.5.1.18
  N-succinyl-(2S,6S)-2,6-diaminopimelate + H2O = (2S,6S)-2,6-diaminopimelate + succinate [RHEA:22608]
  Cofactors: Zn(2+), Co(2+)
  Function: Catalyzes the hydrolysis of N-succinyl-L,L-diaminopimelic acid (SDAP), forming succinate and LL-2,6-diaminoheptanedioate (DAP), an intermediate involved in the bacterial biosynthesis of lysine and meso-diaminopimelic acid, an essential component of bacterial cell walls.

Sub-pathway: DL-2,6-diaminopimelate from LL-2,6-diaminopimelate
Step 1 of 1: Diaminopimelate epimerase, gene dapF (MSMEG_2735), UniProt A0QVY0, EC 5.1.1.7
  (2S,6S)-2,6-diaminopimelate = meso-2,6-diaminopimelate [RHEA:15393]
  Location: Cytoplasm
  Evidence for the pathway: by sequence model

Sub-pathway: L-lysine from DL-2,6-diaminopimelate
Step 1 of 1: Diaminopimelate decarboxylase, gene lysA (MSMEG_4958), UniProt Q9X5M1, EC 4.1.1.20
  meso-2,6-diaminopimelate + H(+) = L-lysine + CO2 [RHEA:15101]
  Cofactors: pyridoxal 5'-phosphate
  Evidence for the pathway: by sequence model

Pathway: L-lysine biosynthesis via DAP pathway (amino-acid biosynthesis) in Mycolicibacterium smegmatis (strain ATCC 700084 / mc(2)155) (Mycobacterium smegmatis).
